WBP1 (Homo sapiens): relations recorded in Comparative Toxicogenomics Database
Pathway Commons computed the links between genes from records about chemicals. Many just mean that two genes share a chemical or a treatment in the cited papers.

WBP1 has its expression controlled by INS [PMID 28628672].
WBP1 is affected by 3-isobutyl-1-methyl-7H-xanthine [PMID 28628672]; Delta(9)-tetrahydrocannabinol [PMID 18454173]; FR900359 [PMID 37730182]; Resveratrol [PMID 23557933]; all-trans-retinoic acid [PMID 23724009]; benzo[a]pyrene [PMID 27901495]; bisphenol A [PMID 25181051, 25912373, 28628672, 29275510, 30816183, 30903817]; bisphenol F [PMID 28628672]; copper(II) sulfate [PMID 19549813]; coumestrol [PMID 19167446]; cyclosporin A [PMID 25562108]; dexamethasone [PMID 28628672]; dicrotophos [PMID 28302478]; indometacin [PMID 28628672]; menadione [PMID 20044591]; nickel atom [PMID 14575637]; paracetamol [PMID 22230336]; silicon dioxide [PMID 25895662]; sunitinib [PMID 31533062]; trichostatin A [PMID 14575637].